Pathway figure: Summary of expression patterns of complement components in the placenta
Paper: Complement Activation and Regulation in Preeclamptic Placenta. Anna Inkeri Lokki, et al. Front Immunol. 2014;5:312. PMC4088925, Figure 3
Possible Homo sapiens genes, matched automatically to the figure's text: CRP, C3, FH, CP, CR1, CD59, C9

Caption: Summary of expression patterns of complement components in the placenta. Our findings are highlighted in black arrows (PE: preeclampsia, LO-PE: late-onset preeclampsia). Pictured are the components that we studied in their respective position in the activation cascade (green solid lines and shapes) or regulatory network (red dotted lines and shapes). The C system is composed of approximately 20 plasma proteins, which can be activated in a stepwise cascade via the classical (CP, via Ag-Ig: immunocomplexes or CRP: C-reactive protein), lectin (LP), or the alternative pathway (AP). In addition, there are approximately 15 components that act as receptors or protective molecules on cell membranes. All three pathways result in the activation of the main complement component C3 and thereafter of the terminal pathway causing the formation of membrane attack complexes (MACs) and ultimately target cell damage. C5b (not studied, in gray) is the activated component at the onset of terminal pathway. FH is a regulator of the alternative pathway, where its main role is to act as a cofactor for Factor I in the cleavage of C3b into iC3b. Similarly in the classical pathway, cleavage of C4 to activated form C4b is inhibited by a potent regulator C4bp. C3b and C4b are both generated by activation of not only the classical, but of the lectin pathway as well. C1q is a potent activator of the classical pathway. Binding of the complex (C1qr2s2) activates the C4 step. Together with decay accelerating factor (DAF; CD55) and membrane cofactor protein (MCP, CD46), C4bp regulates the progression of the classical C pathway by controlling the formation and function of the classical pathway C3 convertase, C4b2a. Like FH, MCP can also act as a cofactor in C3b inactivation. In the classical pathway, DAF accelerates the disassembly of C4b2a and in the alternative pathway that of C3bBb. DAF is a glycosylphosphatidylinositol-anchored membrane molecule. Complement receptor type 1(CR1, CD35) is a membrane-bound regulator expressed primarily by bone-marrow derived cells.
